A biochemical reaction

## Equation
(5Z)-11alpha-Hydroxy-9,15-dioxoprostanoate + NAD+ <=> (5Z,13E)-11alpha-Hydroxy-9,15-dioxoprost-5,13-dienoate + NADH + H+

## Compounds
- NAD+ (C00003, C21H28N7O14P2)
- NADH (C00004, C21H29N7O14P2)
- H+ (C00080, H)
- (5Z)-11alpha-Hydroxy-9,15-dioxoprostanoate (C04671, C20H32O5)
- (5Z,13E)-11alpha-Hydroxy-9,15-dioxoprost-5,13-dienoate (C04707, C20H30O5)

## Substrate-product pairs
- NAD+ / NADH (RC00001)
- (5Z)-11alpha-Hydroxy-9,15-dioxoprostanoate / (5Z,13E)-11alpha-Hydroxy-9,15-dioxoprost-5,13-dienoate (RC01944)

## Pathways
- Arachidonic acid metabolism (map00590)

The reaction described above: (5Z)-(15S)-11alpha-hydroxy-9,15-dioxoprostanoate:NAD+ delta13-oxidoreductase
KEGG reaction R04556

## Enzymes
- 13,14-dehydro-15-oxoprostaglandin 13-reductase (EC 1.3.1.48)

## Orthologs
- prostaglandin reductase 3 (PTGR3, ZADH2, K07119): human PTGR3
- prostaglandin reductase 1 (PTGR1, LTB4DH, K13948): human PTGR1
- prostaglandin reductase 2 (PTGR2, ZADH1, K13949): human PTGR2

## Cross-references
- RHEA: 11919
